Col4a6 (MGI:MGI:2152695)
Organism: Mus musculus
Type: Gene Ontology causal activity model

Annotated activities:
- Col4a6 has extracellular matrix structural constituent [PMID 10965041]
- Col4a6 acts causally upstream of or within cellular response to amino acid stimulus (occurs in liver) [PMID 20548288]
- Col4a6 acts causally upstream of or within extracellular matrix organization [PMID 10965041]
- Col4a6 acts causally upstream of or within collagen-activated tyrosine kinase receptor signaling pathway [PMID 10970885]
Other statements:
- Col4a6 (located in basement membrane (part of embryo)) [PMID 18757743]
- Col4a6 (located in basement membrane) [PMID 10534397]
- Col4a6 (part of collagen type IV trimer) [PMID 10965041]